# BRSK1 (BR serine/threonine kinase 1)

Organism: Homo sapiens
Source: PhosphoSitePlus regulatory sites

Modified sites with a known effect (1):
- T189 phosphorylation: VGDSLLEtSCGSPHY | domain Pkinase | process: cytoskeletal reorganization | PMID 34936879

Protein type: EC 2.7.11.1; EC 2.7.11.26; KINASE; Kinase, protein; Protein kinase, CAMK; Protein kinase, Ser/Thr (non-receptor)
UniProt: Q8TDC3
